Baat (MGI:MGI:106642)
GO-CAM causal activity model. Organism: Mus musculus.

Annotated activities:
- Baat has acyltransferase activity, transferring groups other than amino-acyl groups [direct assay, sequence orthology: PMID 12239217, PMID 9215542]
- Baat acts causally upstream of or within bile acid metabolic process [direct assay: PMID 9215542]